Specific microRNAs (miRNAs) in T helper 17 (Th17) cell differentiation and targets for current treatments
Dysregulated MicroRNA Involvement in Multiple Sclerosis by Induction of T Helper 17 Cell Differentiation. Chen Chen, et al. Front Immunol. 2018;9:1256. PMC5994557, F1

Mechanisms of specific microRNAs (miRNAs) in T helper 17 (Th17) cell differentiation and targets for current treatments. Most miRNAs promote Th17 cell differentiation and exacerbate multiple sclerosis and experimental autoimmune encephalomyelitis, while miRNA-15b, -20b, -26a, -30a, -132, and -146a show negative regulation of Th17 cell differentiation. The signal transducer and activator of transcription (STAT) 3-related orphan receptor (ROR) γt–interleukin (IL)-17 signaling pathway is downstream of most miRNAs.

Candidate Homo sapiens genes, from OCR of the figure and alias matching: CD4, IL23R, IL21R, JAK2, SMAD7, SMAD2, SMAD3, PIAS3, IRF4, OGT, CDC42, DNAJA2, SMAD4, STAT3, FOXO1, TOB1, PTEN, GFI1, AHR, ACHE, TRAF6
